ODC1-DT (Homo sapiens): relations recorded in Comparative Toxicogenomics Database

ODC1-DT is affected by sodium arsenite [PMID 29301061].